Complex: MTM6-MTM9 myotubularin lipid phosphatase complex
Organism: Caenorhabditis elegans
Complex Portal accession: CPX-4024

A protein phosphatase complex that dephosphorylates the 3'-phosphate of phosphatidylinositol-3-phosphate (PI3P) (CHEBI:26034) to regulate phosphoinositide (PI)-phosphate levels. PIs control processes such as membrane trafficking through their ability to bind effector proteins containing PI-binding domains to the membrane. The complex functions in an arf-6- and rme-1-mediated endocytic pathway in coelomocytes. Plays a role in endosome trafficking probably by regulating PI3P levels. In addition, the complex regulates neuronal function by promoting synapse formation of DA9 motor neurons.

Properties: Heterodimer. Phosphatase activity of the complex requires the binding of phosphatase inactive myotubularin mtm-9 to phosphatase active myotubularin mtm-6.

Gene Ontology: endocytosis (GO:0006897); synapse assembly (GO:0007416); apical plasma membrane (GO:0016324); phosphatidylinositol dephosphorylation (GO:0046856); phosphatidylinositol-3-phosphatase activity (GO:0004438); phosphatidylinositol phosphate phosphatase complex (GO:1904144)

Components:
1. mtm-6 (Phosphatidylinositol-3,5-bisphosphate 3-phosphatase MTMR6, UniProt G5ED68)
2. mtm-9 (Myotubularin-related protein 9, UniProt Q965W9)

EC: 3.1.3.64
Evidence: biological system reconstruction evidence based on inference from background scientific knowledge used in manual assertion (ECO:0005547)
References: PMID 14565969, PMID 25479419